A KEGG ortholog group

[Pathways]
Photosynthesis - antenna proteins (map00196)
Metabolic pathways (map01100)

[Functional classification]
KEGG Orthology (KO) > Brite Hierarchies > Protein families: metabolism > Photosynthesis proteins
Photosynthesis proteins > Antenna proteins > Phycobilisome - Cyanobacteria, Red alga [OT] > Phycoerythrocyanin (PEC)

The ortholog described above: phycoerythrocyanin beta chain
KEGG ortholog K02629
Symbol: pecB
